Pathway figure: Red Light Regulates the Metabolite Biosynthesis in the Leaves of “Huangjinya” Through Amino Acid and Phenylpropanoid Metabolisms
Paper: Red Light Regulates the Metabolite Biosynthesis in the Leaves of “Huangjinya” Through Amino Acid and Phenylpropanoid Metabolisms. Qingping Ma, et al. Front Plant Sci. 2021;12:810888. PMC8797701, F9

Caption: CsGSTs involved the phenylpropanoid metabolic pathway. CCoAOMT, caffeoyl-CoA O-methyltransferase; POD, peroxidase.
